Comprehensive insight into endothelial progenitor cell-derived extracellular vesicles as a promising candidate for disease treatment
Comprehensive insight into endothelial progenitor cell-derived extracellular vesicles as a promising candidate for disease treatment. Ke Chen, et al. Stem Cell Res Ther. 2022;13:238. PMC9172199, F3

EVs function as cell communication. Target cells absorb EVs by endocytosis and fusion, while receptors on the membrane can facilitate EVs uptake and regulate cell signal pathway. EVs are characterized by specific markers, such as membrane proteins (CD9, CD63, CD81), major histocompatibility complex (MHC), Alix, TSG101, and HSP70. (Created with BioRender.com)

Automatic matches of the figure's words to Homo sapiens gene names (unchecked): ARF6, TSG101, CD9, CD63, CD81
Automatic matches of the figure's words to Mus musculus gene names (unchecked): Arf6, Tsg101, Cd9, Cd63, Cd81
